AB Influx into the Blood Evoked by Different Blood AB Removal Systems: A Potential Therapy for Alzheimer’s Disease
Aβ Influx into the Blood Evoked by Different Blood Aβ Removal Systems: A Potential Therapy for Alzheimer’s Disease. Nobuya Kitaguchi, et al. Neuropsychiatr Dis Treat. 2021;17:2291-2308. PMC8286129, F15

Aβ transportation pathway from the brain to Aβ removal devices. Key factors affecting Aβ influxes and removal are also shown.
